Regulated entity: GOLGB1
Type: protein
Organism: Homo sapiens
Identifier: Q14789
Protein name: Golgin subfamily B member 1

Curated causal relations that act on it:
1. USO1 (General vesicular transport factor p115) up-regulates the activity of GOLGB1 by binding.
  Evidence (PMID 23555793; Homo sapiens): The "cis-golgin tether" is one of the most well-characterized golgin tether complexes. It is composed of the COPI vesicle-associated golgin giantin linked to Golgi membrane-associated GM130 via p115. GM130 is in turn linked to GRASP65 via a PDZ-like domain. GRASP65 is anchored to the Golgi membrane through N-terminal myristoylation as well as through binding to other Golgi proteins [10]. Together, these proteins appear to mediate vesicle tethering at the cis-Golgi membrane.
2. Caspase 3 complex (complex: CASP3) down-regulates the activity of GOLGB1 by cleavage at Asp1881 (LSQISTKdGELKMLQ).
  Evidence (PMID 14970262; Homo sapiens): Giantin and syntaxin 5 are cleaved by caspase-3. Given that both giantin and syntaxin 5 are cleaved at an early stage during apoptosis, we anticipated that, at the very least, the delivery of ER-derived transport intermediates to the Golgi would be impaired in apoptotic cells.